Possible Homo sapiens genes, matched automatically to the figure's text: SHH, SMO, CAMKK2, TULP3, GPR161
Possible Mus musculus genes, matched automatically to the figure's text: Shh, Smo, Camkk2, Tulp3, Gpr161

Caption: The relationship between lipids and hedgehog signaling. a Regulation of canonical hedgehog signaling by lipids. Smoothened (SMO) is the nexus of hedgehog pathway regulation by lipids. Cholesterol, oxysterols, and phosphatidylinositol-4-phosphate (PI(4)P) are SMO activators, whereas the plant sterol cyclopamine and a distinct class of B-ring oxysterols, DHCEO (7DHC, 3β,5α-dihydroxycholest-7-en-6-one) inhibit SMO. PTCH prevents activation of hedgehog signaling by restricting the access of cholesterol and PI(4)P to SMO while also inhibiting the synthesis of the latter lipid molecule. PI(4)P also prevents the entry of negative regulators of hedgehog signaling, TULP3 and GPR161, to the primary cilium. In hepatocytes, downstream of SMO full-length activated GLI was reported to repress the lipogenic transcriptional program (dashed inhibitory arrow) but the mechanism is unclear. GLIR GLI repressor, GLIFL full-length GLI. b Non-canonical signaling via AMPK in muscle and brown fat. AMPK is activated by SMO via liver kinase complex B1 (LKB1) and calcium/calmodulin-dependent kinase kinase 2 (CAMKK2). In turn, adenosine monophosphate kinase (AMPK) represses cholesterol production directly by inhibition of HMG-CoA reductase (HMGCR) and sterol regulatory element-binding protein 2 (SREBP2) and indirectly through mTORC1 inhibition. In this context cyclopamine was reported to act as a partial agonist of SMO, but whether cholesterol activates SMO has not been tested (question mark above arrow). Lipid/sterol molecules and lipogenic transcription factors are shown in red. Arrows indicate activation (arrowhead) or inhibition (orthogonal bars), except for the arrow from PI to PI(4)P, which indicates an enzymatic step
Paper: Lipid metabolism fattens up hedgehog signaling. Robert Blassberg, et al. BMC Biol. 2017;15:95. PMC5659038, F5
Pathway figure: Relationship between lipids and hedgehog signaling
